MNXR100198: UDP-GlcNAc:dolichol-phosphate GlcNAc phosphotransferase (CHO)

Reaction: UDP-N-acetyl-alpha-D-glucosamine + Dolichol phosphate = UMP + N-Acetyl-D-glucosaminyldiphosphodolichol
Not balanced or not checked.
Compounds:
- UDP-N-acetyl-alpha-D-glucosamine (MNXM1104529; chebi:57705), C17H25N3O17P2, charge -2, SMILES CC(=O)N[C@H]1[C@@H](OP(=O)([O-])OP(=O)([O-])OC[C@H]2O[C@@H](N3C=CC(=O)NC3=O)[C@H](O)[C@@H]2O)O[C@H](CO)[C@@H](O)[C@@H]1O
- Dolichol phosphate (MNXM51499; hmdb:HMDB0006353), C15H29O4P, charge 0, SMILES CC(C)=CCC/C(C)=C/CCC(C)CCOP(=O)(O)O
- UMP (MNXM1104823; chebi:57865), C9H11N2O9P, charge -2, SMILES O=C1C=CN([C@@H]2O[C@H](COP(=O)([O-])[O-])[C@@H](O)[C@H]2O)C(=O)N1
- N-Acetyl-D-glucosaminyldiphosphodolichol (MNXM727424; biggM:naglc2p)

The same reaction in each source database:
- BiGG GLCNACPT_cho (UDP-GlcNAc:dolichol-phosphate GlcNAc phosphotransferase (CHO)): UMP C9H11N2O9P + N-Acetyl-D-glucosaminyldiphosphodolichol = UDP-N-acetyl-D-glucosamine + Dolichol phosphate C15H27O4P
